Pathway figure: Biomarker metabolites network based on intelligent pathway analysis use IPA analysis
Paper: High-Throughput Metabolomics Method for Discovering Metabolic Biomarkers and Pathways to Reveal Effects and Molecular Mechanism of Ethanol Extract From Epimedium Against Osteoporosis. Jun-feng Zhao, et al. Front Pharmacol. 2020;11:1318. PMC7481463, F6
Automatic matches of the figure's words to Homo sapiens gene names (unchecked): IGHE, IL6, UNK, P2RX7

Caption: Biomarker metabolites network based on intelligent pathway analysis use IPA analysis. Light green represents low expression in diseases, light pink represents high expression in diseases, and the darker the color, the greater the degree.
